Source: MetaCyc pathway diagram

Processes:
1. starch => a linear malto-oligosaccharide
2. H2O + a linear malto-oligosaccharide => β-maltose
3. maltose + H2O => 2 D-glucopyranose
   catalysed by: AGL97

The pathway described above is: starch degradation I

Identifier: PWY-842
